Reaction: Lauroyl-CoA + Z-Lys-OMe <-> Coenzyme A + N6-Lauroyl Z-Lys-OMe (SABIO-RK)

Mycobacterium tuberculosis: Acyltransferases (EC 2.3.1), mbtK (P9WK15). Source: A genetic locus required for iron acquisition in Mycobacterium tuberculosis (PMID 16461464).
  - Z-Lys-OMe + Lauroyl-CoA => N6-Lauroyl Z-Lys-OMe + Coenzyme A; recombinant; pH 8, 30 °C; concentration(Z-Lys-OMe) 0.001 M, Km(Lauroyl-CoA) 3.393e-05 M, concentration(Lauroyl-CoA) 1.5e-05 to 0.0004 M, concentration(unknown compound) 2e-05 M